purine nucleotides de novo biosynthesis
Source: HumanCyc, through Pathway Commons. Organism: Homo sapiens.
Genes (30): ADSL, ADSS1, ADSS2, AK1, AK2, AK3, AK4, AK5, AK7, AK8, ATIC, GART, GMPS, GUK1, IMPDH1, IMPDH2, NME1, NME2, NME2P1, NME3, NME4, NME5, NME6, NME7, PAICS, PFAS, PPAT, RRM1, RRM2, RRM2B
Small molecules (31): 2-formamido-N(1)-(5-O-phosphonato-beta-D-ribosyl)acetamidine; 4-carbamoyl-1-(5-O-phosphonato-beta-D-ribofuranosyl)-1H-imidazol-3-ium-5-olate; 5'-xanthylate(2-); 5-O-phosphonato-alpha-D-ribofuranosyl diphosphate(5-); 5-amino-1-(5-phospho-D-ribosyl)imidazole-4-carboxamide(2-); 5-amino-1-(5-phosphonato-D-ribosyl)imidazole-4-carboxylate; 5-amino-1-(5-phosphonato-beta-D-ribosyl)imidazol-3-ium; 5-formamido-1-(5-phospho-D-ribosyl)imidazole-4-carboxamide(2-); 5-phospho-beta-D-ribosylaminium(1-); ADP(3-); ATP(4-); GDP(3-); GTP(4-); IMP(2-); L-aspartate(1-); L-glutamate(1-); L-glutamine zwitterion; N(1)-(5-phospho-beta-D-ribosyl)glycinamide(1-); N(2)-formyl-N(1)-(5-phospho-beta-D-ribosyl)glycinamide(2-); N(6)-(1,2-dicarboxylatoethyl)-AMP(4-); SAICAR(4-); adenosine 5'-monophosphate(2-); carbon dioxide; dADP(3-); dATP(4-); dGDP(3-); dGTP(4-); fumarate(2-); glycine zwitterion; guanosine 5'-monophosphate(2-); tetrahydrofolyl-poly(glutamic acid) macromolecule
Pathway Commons derived these pairs by rule from the database's reactions. Any PMIDs belong to those reactions, and may not test the pair.

Relations between its molecules:
4-carbamoyl-1-(5-O-phosphonato-beta-D-ribofuranosyl)-1H-imidazol-3-ium-5-olate affects IMPDH1 [PMID 2902093, 7763314].
ADSL catalyses a step that precedes the step catalysed by AK1, AK7 [PMID 1302001, 2004782, 16973378]; AK2 [PMID 5484814, 6182143, 8366112, 10958654, 16973378]; AK3, AK4, AK8 [PMID 16973378]; AK5 [PMID 1302001, 2004782, 9434148, 10215863, 16973378]; ATIC [PMID 1302001, 2004782, 8366112, 8567683, 9378707, 10958654 and 5 more].
ADSS1 catalyses a step that precedes the step catalysed by ADSL [PMID 1592113, 8366112, 10958654, 15786719, 16973378].
ADSS2 catalyses a step that precedes the step catalysed by ADSL [PMID 1302001, 1592113, 2004782, 2004783, 8366112, 10958654 and 2 more].
Each of AK1, AK7, NME3, NME6 catalyses a step that precedes the step catalysed by RRM1, RRM2 [PMID 14729598, 16376858]; RRM2B.
Each of AK2, AK3, AK4, AK8, NME2P1, NME5, NME7 catalyses a step that precedes the step catalysed by RRM1, RRM2 [PMID 16376858]; RRM2B.
AK5 catalyses a step that precedes the step catalysed by NME1, NME2 [PMID 9434148, 9924799, 10215863]; NME2P1, RRM2B [PMID 10215863]; NME3, NME5, NME6, NME7 [PMID 9434148, 10215863]; NME4 [PMID 9098850, 9434148, 10215863]; RRM1, RRM2 [PMID 9434148, 10215863, 14729598, 16376858].
ATIC catalyses a step that precedes the step catalysed by ADSS1 [PMID 1592113, 8567683, 11096114, 11948179, 15786719, 18388293]; ADSS2 [PMID 1592113, 2004783, 8567683, 9378707, 11096114, 11948179 and 3 more]; IMPDH1 [PMID 2902093, 7763314, 7903306, 8567683, 9378707, 11096114 and 4 more]; IMPDH2 [PMID 7763314, 7903306, 8567683, 9378707, 11096114, 11948179 and 3 more].
GART catalyses a step that precedes the step catalysed by PAICS [PMID 2147474, 2183217, 2253271, 11381136, 17224163, 18388293]; PFAS [PMID 2147474, 8110788, 11381136, 12450384, 18388293].
GMPS catalyses a step that precedes the step catalysed by AK1, AK4, AK7, AK8 [PMID 8089153]; AK2 [PMID 195572, 4073493, 5484814, 6182143, 7706277, 8089153 and 4 more]; AK3 [PMID 4073493, 8089153, 11485571]; AK5 [PMID 8089153, 9434148, 10215863]; GUK1 [PMID 197968, 211390, 8089153, 8663313, 17277075, 23816837].
GUK1 catalyses a step that precedes the step catalysed by NME1, NME2 [PMID 197968, 211390, 8663313, 9924799, 17277075, 20216118]; NME2P1, NME3, NME5, NME6, NME7, RRM2B [PMID 8663313]; NME4 [PMID 8663313, 9098850]; RRM1, RRM2 [PMID 8663313, 14729598, 16376858].
IMPDH1 catalyses a step that precedes the step catalysed by GMPS [PMID 942489, 2902093, 7706277, 7763314, 7903306, 8089153 and 2 more].
IMPDH2 catalyses a step that precedes the step catalysed by GMPS [PMID 942489, 7706277, 7763314, 7903306, 8089153, 16464785 and 1 more].
Each of NME1, NME2 catalyses a step that precedes the step catalysed by RRM1, RRM2 [PMID 9924799, 14729598, 16376858]; RRM2B [PMID 6997299, 7050910, 8483833, 9924799].
NME4 catalyses a step that precedes the step catalysed by RRM1, RRM2 [PMID 9098850, 16376858]; RRM2B [PMID 9098850].
PAICS catalyses a step that precedes the step catalysed by ADSL [PMID 1302001, 2004782, 2183217, 2253271, 8366112, 10958654 and 3 more].
PFAS catalyses a step that precedes the step catalysed by GART [PMID 2147474, 2183217, 8110788, 11381136, 18388293].
PPAT catalyses a step that precedes the step catalysed by GART [PMID 762062, 2147474, 2183217, 4348202, 4726295, 8106516 and 3 more].
Each of RRM1, RRM2 catalyses a step that precedes the step catalysed by NME1, NME2 [PMID 9924799, 14729598, 16376858]; NME2P1, NME5, NME7 [PMID 16376858]; NME3, NME6 [PMID 14729598, 16376858]; NME4 [PMID 9098850, 9099850, 16376858].
RRM2B catalyses a step that precedes the step catalysed by NME1, NME2 [PMID 6997299, 7050910, 8483833, 9924799]; NME2P1, NME3, NME5, NME6, NME7; NME4 [PMID 9098850, 9099850].
Each of 5-amino-1-(5-phosphonato-beta-D-ribosyl)imidazol-3-ium, carbon dioxide is consumed under control of PAICS [PMID 2183217, 2253271, 17224163, 18388293].
N(1)-(5-phospho-beta-D-ribosyl)glycinamide(1-) is consumed under control of GART [PMID 2147474, 11381136, 12450384, 18388293].
N(2)-formyl-N(1)-(5-phospho-beta-D-ribosyl)glycinamide(2-) is consumed under control of PFAS [PMID 8110788, 18388293].
Each of 2-formamido-N(1)-(5-O-phosphonato-beta-D-ribosyl)acetamidine, glycine zwitterion, 5-phospho-beta-D-ribosylaminium(1-) is consumed under control of GART [PMID 2147474, 2183217, 11381136, 18388293].
L-aspartate(1-) is consumed under control of ADSS1 [PMID 1592113, 15786719]; ADSS2 [PMID 1592113, 2004783, 15786719]; PAICS [PMID 2183217, 2253271, 17224163, 18388293].
Each of ATP(4-), GDP(3-) is consumed under control of NME1, NME2 [PMID 9924799, 15242782]; NME2P1, NME3, NME5, NME6, NME7; NME4 [PMID 9098850, 9099850].
adenosine 5'-monophosphate(2-) is consumed under control of AK1 [PMID 211388, 2542324]; AK2 [PMID 5484814, 6182143]; AK3 [PMID 218813]; AK4 [PMID 19766732]; AK5, AK7, AK8 [PMID 10215863, 21080915, 23416111].
ADP(3-) is consumed under control of RRM1, RRM2 [PMID 16376858]; RRM2B.
5'-xanthylate(2-) is consumed under control of GMPS [PMID 7706277, 8089153].
N(6)-(1,2-dicarboxylatoethyl)-AMP(4-) is consumed under control of ADSL [PMID 1302001, 2004782, 8366112, 10958654, 16973378].
dADP(3-) is consumed under control of NME1, NME2 [PMID 1851158, 3026468, 7050910, 9488696, 9924799, 11277919 and 2 more]; NME2P1, NME3, NME5, NME6, NME7; NME4 [PMID 3026468, 9098850, 9099850, 9488696, 10799505, 18635542].
5-O-phosphonato-alpha-D-ribofuranosyl diphosphate(5-) is consumed under control of PPAT [PMID 762062, 4348202, 4726295, 8106516, 8380692, 9108165 and 1 more].
IMP(2-) is consumed under control of ADSS1 [PMID 1592113, 15786719]; ADSS2 [PMID 1592113, 2004783, 15786719]; IMPDH1 [PMID 2902093, 7763314, 7903306, 16464785]; IMPDH2 [PMID 7763314, 7903306, 16464785].
guanosine 5'-monophosphate(2-) is consumed under control of GUK1 [PMID 8663313].
L-glutamine zwitterion is consumed under control of GMPS [PMID 7706277, 8089153, 23816837]; PFAS [PMID 8110788, 18388293]; PPAT [PMID 762062, 4348202, 4726295, 8106516, 8380692, 18388293].
SAICAR(4-) is consumed under control of ADSL [PMID 1302001, 2004782, 8366112, 10958654, 18388293, 22812634].
Each of 5-formamido-1-(5-phospho-D-ribosyl)imidazole-4-carboxamide(2-), 5-amino-1-(5-phospho-D-ribosyl)imidazole-4-carboxamide(2-) is consumed under control of ATIC [PMID 8567683, 9378707, 11096114, 11948179, 14966129, 18388293].
5-amino-1-(5-phosphonato-D-ribosyl)imidazole-4-carboxylate is consumed under control of PAICS [PMID 2253271].
dGDP(3-) is consumed under control of NME1, NME2 [PMID 1851158, 7050910, 9488696, 9924799, 11277919, 12972261 and 1 more]; NME2P1, NME3, NME5, NME6, NME7; NME4 [PMID 9098850, 9099850, 9488696, 10799505, 18635542].
Each of 5-amino-1-(5-phosphonato-beta-D-ribosyl)imidazol-3-ium, carbon dioxide is used to produce 5-amino-1-(5-phosphonato-D-ribosyl)imidazole-4-carboxylate.
N(1)-(5-phospho-beta-D-ribosyl)glycinamide(1-) is used to produce N(2)-formyl-N(1)-(5-phospho-beta-D-ribosyl)glycinamide(2-) [PMID 2147474, 11381136, 12450384, 18388293]; tetrahydrofolyl-poly(glutamic acid) macromolecule.
N(2)-formyl-N(1)-(5-phospho-beta-D-ribosyl)glycinamide(2-) is used to produce 2-formamido-N(1)-(5-O-phosphonato-beta-D-ribosyl)acetamidine, L-glutamate(1-) [PMID 8110788, 18388293].
2-formamido-N(1)-(5-O-phosphonato-beta-D-ribosyl)acetamidine is used to produce 5-amino-1-(5-phosphonato-beta-D-ribosyl)imidazol-3-ium [PMID 2147474, 11381136, 18388293].
L-aspartate(1-) is used to produce N(6)-(1,2-dicarboxylatoethyl)-AMP(4-) [PMID 1592113, 15786719]; SAICAR(4-) [PMID 2183217, 17224163, 18388293].
ATP(4-) is used to produce GTP(4-) [PMID 9099850, 15242782]; ADP(3-) [PMID 7401925, 10864948, 11594753, 17662945, 23212377, 24847004].
adenosine 5'-monophosphate(2-) is used to produce ADP(3-) [PMID 218813, 5484814, 6182143].
ADP(3-) is used to produce dADP(3-) [PMID 1851158, 9488696, 10799505, 11277919, 12972261, 13211603 and 1 more].
Each of glycine zwitterion, 5-phospho-beta-D-ribosylaminium(1-) is used to produce N(1)-(5-phospho-beta-D-ribosyl)glycinamide(1-) [PMID 2147474, 11381136, 18388293].
5'-xanthylate(2-) is used to produce L-glutamate(1-), adenosine 5'-monophosphate(2-) [PMID 7706277, 8089153]; guanosine 5'-monophosphate(2-) [PMID 6260205, 6698284, 7559506, 7706277, 8089153].
N(6)-(1,2-dicarboxylatoethyl)-AMP(4-) is used to produce fumarate(2-) [PMID 1302001, 2004782, 8366112, 10958654]; adenosine 5'-monophosphate(2-) [PMID 8366112, 10958654].
dADP(3-) is used to produce dATP(4-) [PMID 1009117, 1851158, 3026468, 7050910, 7154942, 8024690 and 10 more].
5-O-phosphonato-alpha-D-ribofuranosyl diphosphate(5-) is used to produce 5-phospho-beta-D-ribosylaminium(1-), L-glutamate(1-) [PMID 762062, 4348202, 4726295, 8106516, 8380692, 9108165 and 1 more].
IMP(2-) is used to produce 5'-xanthylate(2-) [PMID 7903306, 16464785]; N(6)-(1,2-dicarboxylatoethyl)-AMP(4-) [PMID 1592113, 15786719].
guanosine 5'-monophosphate(2-) is used to produce ADP(3-); GDP(3-) [PMID 17727616].
GDP(3-) is used to produce GTP(4-) [PMID 9099850, 15242782]; ADP(3-).
L-glutamine zwitterion is used to produce 2-formamido-N(1)-(5-O-phosphonato-beta-D-ribosyl)acetamidine [PMID 8110788, 18388293]; L-glutamate(1-) [PMID 762062, 1460020, 2564390, 3214421, 4348202, 4684686 and 16 more]; adenosine 5'-monophosphate(2-) [PMID 2564390, 7706277, 8078941, 8089153, 12547821, 23816837]; guanosine 5'-monophosphate(2-) [PMID 7706277, 8089153]; 5-phospho-beta-D-ribosylaminium(1-) [PMID 762062, 4348202, 4726295, 8380692, 18388293].
SAICAR(4-) is used to produce 5-amino-1-(5-phospho-D-ribosyl)imidazole-4-carboxamide(2-), fumarate(2-) [PMID 1302001, 2004782, 8366112, 10958654, 18388293].
5-formamido-1-(5-phospho-D-ribosyl)imidazole-4-carboxamide(2-) is used to produce IMP(2-) [PMID 8567683, 9378707, 11096114, 11948179, 14966129, 18388293].
5-amino-1-(5-phospho-D-ribosyl)imidazole-4-carboxamide(2-) is used to produce tetrahydrofolyl-poly(glutamic acid) macromolecule; 5-formamido-1-(5-phospho-D-ribosyl)imidazole-4-carboxamide(2-) [PMID 8567683, 9378707, 11096114, 11948179, 14966129, 18388293].
5-amino-1-(5-phosphonato-D-ribosyl)imidazole-4-carboxylate is used to produce SAICAR(4-).
dGDP(3-) is used to produce dGTP(4-) [PMID 1851158, 9488696, 10799505, 11277919, 12972261, 13211603 and 1 more].
ADSL controls production of fumarate(2-) [PMID 1302001, 2004782, 8366112, 10958654, 16973378, 18388293 and 1 more]; adenosine 5'-monophosphate(2-) [PMID 8366112, 10958654, 16973378]; 5-amino-1-(5-phospho-D-ribosyl)imidazole-4-carboxamide(2-) [PMID 1302001, 2004782, 8366112, 10958654, 18388293, 22812634].
ADSS1 controls production of N(6)-(1,2-dicarboxylatoethyl)-AMP(4-) [PMID 1592113, 15786719].
ADSS2 controls production of N(6)-(1,2-dicarboxylatoethyl)-AMP(4-) [PMID 1592113, 2004783, 15786719].
Each of AK1, AK4, AK7, AK8 controls production of ADP(3-).
AK2 controls production of ADP(3-) [PMID 5484814, 6182143].
AK3 controls production of ADP(3-) [PMID 218813].
AK5 controls production of ADP(3-) [PMID 10215863].
ATIC controls production of tetrahydrofolyl-poly(glutamic acid) macromolecule [PMID 9378707]; 5-formamido-1-(5-phospho-D-ribosyl)imidazole-4-carboxamide(2-), IMP(2-) [PMID 8567683, 9378707, 11096114, 11948179, 14966129, 18388293].
GART controls production of 5-amino-1-(5-phosphonato-beta-D-ribosyl)imidazol-3-ium, N(1)-(5-phospho-beta-D-ribosyl)glycinamide(1-) [PMID 2147474, 2183217, 11381136, 18388293]; N(2)-formyl-N(1)-(5-phospho-beta-D-ribosyl)glycinamide(2-) [PMID 2147474, 11381136, 12450384, 18388293]; tetrahydrofolyl-poly(glutamic acid) macromolecule [PMID 12450384].
GMPS controls production of L-glutamate(1-), adenosine 5'-monophosphate(2-) [PMID 7706277, 8089153, 23816837]; guanosine 5'-monophosphate(2-) [PMID 7706277, 8089153].
GUK1 controls production of ADP(3-), GDP(3-) [PMID 8663313].
IMPDH1 controls production of 5'-xanthylate(2-) [PMID 2902093, 7763314, 7903306, 16464785].
IMPDH2 controls production of 5'-xanthylate(2-) [PMID 7763314, 7903306, 16464785].
Each of NME1, NME2 controls production of GTP(4-) [PMID 9924799, 15242782]; ADP(3-) [PMID 9924799]; dATP(4-) [PMID 1851158, 3026468, 7050910, 9488696, 9924799, 11277919 and 2 more]; dGTP(4-) [PMID 1851158, 9488696, 9924799, 11277919, 12972261, 13211603].
Each of NME2P1, NME3, NME5, NME6, NME7 controls production of ADP(3-), GTP(4-), dATP(4-), dGTP(4-).
NME4 controls production of GTP(4-) [PMID 9098850, 9099850]; ADP(3-) [PMID 9098850]; dATP(4-) [PMID 3026468, 9098850, 9099850, 9488696, 10799505, 18635542]; dGTP(4-) [PMID 9098850, 9488696, 10799505, 18635542].
PAICS controls production of SAICAR(4-) [PMID 2183217, 2253271, 17224163, 18388293]; 5-amino-1-(5-phosphonato-D-ribosyl)imidazole-4-carboxylate [PMID 2253271].
PFAS controls production of 2-formamido-N(1)-(5-O-phosphonato-beta-D-ribosyl)acetamidine, L-glutamate(1-) [PMID 8110788, 18388293].
PPAT controls production of 5-phospho-beta-D-ribosylaminium(1-), L-glutamate(1-) [PMID 762062, 4348202, 4726295, 8106516, 8380692, 9108165 and 1 more].
Each of RRM1, RRM2 controls production of dADP(3-), dGDP(3-) [PMID 14729598, 16376858].
RRM2B controls production of dADP(3-), dGDP(3-).
5-amino-1-(5-phosphonato-beta-D-ribosyl)imidazol-3-ium reacts with carbon dioxide [PMID 2183217, 17224163, 18388293].
N(2)-formyl-N(1)-(5-phospho-beta-D-ribosyl)glycinamide(2-) reacts with L-glutamine zwitterion [PMID 8110788, 18388293].
L-aspartate(1-) reacts with IMP(2-) [PMID 1592113, 15786719]; 5-amino-1-(5-phosphonato-D-ribosyl)imidazole-4-carboxylate.
ATP(4-) reacts with GDP(3-) [PMID 9099850, 15242782].
glycine zwitterion reacts with 5-phospho-beta-D-ribosylaminium(1-) [PMID 2147474, 11381136, 18388293].
5'-xanthylate(2-) reacts with L-glutamine zwitterion [PMID 7706277, 8089153].
5-O-phosphonato-alpha-D-ribofuranosyl diphosphate(5-) reacts with L-glutamine zwitterion [PMID 762062, 4348202, 4726295, 8380692, 18388293].
Found in complexes with one another: RRM1, RRM2 [PMID 14681455, 18997010, 24600515].
Found in complexes with one another: RRM1, RRM2B [PMID 14681455, 18997010, 24600515].
Found in complexes with one another: NME1, NME2.